# Peptidase T (gene PEPT, UniProt A6L8T2, HMDBP14573); also called Aminotripeptidase, Tripeptide aminopeptidase, Tripeptidase

Organism: Parabacteroides distasonis ATCC 8503
EC: 3.4.11.4
Specific function: Cleaves the N-terminal amino acid of tripeptides.
Domains: Peptidase_M20 (PF01546), M20_dimer (PF07687)

## Associated metabolites
Tripeptide

## Gene Ontology
Biological process: peptide catabolic process
Cellular component: cytoplasm
Molecular function: zinc ion binding; metallopeptidase activity; tripeptide aminopeptidase activity

## References
PMID 17579514